Endocrine actions of FGF15
Endocrine fibroblast growth factors 15/19 and 21: from feast to famine. Matthew J. Potthoff, et al. Genes Dev. 2012 Feb 15;26(4):312-324. PMC3289879, Figure 1

Endocrine actions of FGF15. FGF15 expression is induced in the small intestine by bile acids acting on the FXR/RXR heterodimer. Secreted FGF15 acts on FGFR/β-Klotho receptor complexes in the liver to repress CYP7A1 and bile acid synthesis through a mechanism that requires SHP, to induce protein synthesis through activation of the ERK1/2–RSK pathway that activates translation factors S6 and eIF4B, to stimulate glycogen synthase (GS) activity and glycogen synthesis through inactivation of glycogen synthase kinase 3 (GSK3), and to repress gluconeogenesis by blocking the phosphorylation and activation of CREB, a transcription factor that induces peroxisome proliferator-activated receptor γ coactivator 1-α (PGC-1α) and other gluconeogenic genes. FGF15 also acts on the gallbladder to increase cAMP levels, which promotes filling of the gallbladder with bile.
